MetaCyc pathway: virginiae butanolide type γ-butyrolactones biosynthesis

5 reactions in ModelSEED biochemistry, ordered through shared intermediates.

1. rxn45609 | unnamed reaction | Glycerone-phosphate + 3-Oxoacyl-[acyl-carrier protein] <=> ACP + CPD-19941
2. rxn45252 | unnamed reaction | H2O + CPD-19941 <=> Phosphate + CPD-19942
3. rxn47558 | unnamed reaction | CPD-19942 <=> H2O + CPD-19940
4. rxn45618 | unnamed reaction | NADP + Virginiae-butanolides <=> NADPH + H+ + A-factor-type-lactones | EC 1.1.1.413
5. rxn45155 | unnamed reaction | NAD + A-factor-type-lactones <=> NADH + H+ + CPD-19940

Classes: γ-butyrolactone biosynthesis; Hormone Biosynthesis